Reactions of a pathway with the enzymes measured for them
1. H2O + N4-(Acetyl-beta-D-glucosaminyl)asparagine <-> L-Aspartate + N-Acetyl-beta-D-glucosaminylamine
   N4-(beta-N-acetylglucosaminyl)-L-asparaginase (EC 3.5.1.26): Elizabethkingia meningoseptica; Homo sapiens AGA (P20933)
   inhibitors (-): L-Asparagine
2. H2O + p-Nitrophenyl-alpha-L-fucoside <-> L-Fucose + p-Nitrophenol
   alpha-L-fucosidase (EC 3.2.1.51): Rattus norvegicus Fuca1 (P17164); Sulfolobus solfataricus fucA1 (Q97UG1), fucA1 (Q97UG2)

Pathway: Other glycan degradation (SABIO-RK).